Organism: Homo sapiens
Source: CollecTRI2
Regulator class: transcription cofactor
Content: signed links from curated resources and from text mining of abstracts (ExTRI2); counts in brackets are statements of an increase or a decrease

Activated targets (79):
- TP53 (tumor protein p53): ExTRI2 (2 up, 1 down); PMID 16343438, 25121502, 22796152, 18615633
- ALPP (alkaline phosphatase, placental): ExTRI2 (2 up, 0 down); PMID 25662359
- JUND (JunD proto-oncogene, AP-1 transcription factor subunit): ExTRI2; PMID 37945432
- DCTN6 (dynactin subunit 6): ExTRI2; PMID 21377781
- YAP1 (Yes1 associated transcriptional regulator): ExTRI2 (2 up, 0 down); PMID 37015904
- CDKN1A (cyclin dependent kinase inhibitor 1A): ExTRI2, TRRUST (7 up, 1 down); PMID 21377781, 17682292, 18615633, 25179730
- MSX2 (msh homeobox 2): ExTRI2; PMID 16355270
- CDKN2A (cyclin dependent kinase inhibitor 2A): ExTRI2; PMID 18378678, 27452873
- TNF (tumor necrosis factor): ExTRI2; PMID 28823868
- CTHRC1 (collagen triple helix repeat containing 1): ExTRI2; PMID 31185973
- IL6 (interleukin 6): ExTRI2 (8 up, 0 down); PMID 22633286, 23775124, 28714941, 23413425
- TGFBI (transforming growth factor beta induced): ExTRI2; PMID 29330921
- IL13 (interleukin 13): ExTRI2 (2 up, 0 down); PMID 26222912
- AMH (anti-Mullerian hormone): ExTRI2; PMID 12151099
- PPP1R13L (protein phosphatase 1 regulatory subunit 13 like): ExTRI2; PMID 28402264
- IFNB1 (interferon beta 1): ExTRI2 (5 up, 0 down); PMID 29458009, 22417706, 38203523
- DSPP (dentin sialophosphoprotein): ExTRI2; PMID 25662359
- MYOD1 (myogenic differentiation 1): ExTRI2; PMID 30906214
- CCL24 (C-C motif chemokine ligand 24): ExTRI2; PMID 26222912
- CXCL8 (C-X-C motif chemokine ligand 8): ExTRI2; PMID 12466281
- IBSP (integrin binding sialoprotein): ExTRI2; PMID 25662359
- RAC1 (Rac family small GTPase 1): ExTRI2 (3 up, 0 down); PMID 31040292, 31645631
- SNAI1 (snail family transcriptional repressor 1): ExTRI2; PMID 37945432
- IL5 (interleukin 5): ExTRI2 (2 up, 0 down); PMID 26222912
- VIM (vimentin): ExTRI2 (3 up, 0 down); PMID 29193729, 20460358, 37945432
- ACTA1 (actin alpha 1, skeletal muscle): ExTRI2; PMID 31927599
- TNMD (tenomodulin): ExTRI2; PMID 29330921
- FOS (Fos proto-oncogene, AP-1 transcription factor subunit): ExTRI2; PMID 12694872
- EPHB3 (EPH receptor B3): ExTRI2; PMID 33305261
- HNF4A (hepatocyte nuclear factor 4 alpha): ExTRI2; PMID 18653765
- KRT14 (keratin 14): ExTRI2; PMID 25477051
- WNT10B (Wnt family member 10B): ExTRI2 (3 up, 0 down); PMID 23201222, 23383046
- MYOG (myogenin): ExTRI2; PMID 30906214
- CREB1 (cAMP responsive element binding protein 1): ExTRI2; PMID 16355270
- SERPINE1 (serpin family E member 1): ExTRI2; PMID 29193729
- VCAM1 (vascular cell adhesion molecule 1): ExTRI2; PMID 23413425
- BIRC5 (baculoviral IAP repeat containing 5): ExTRI2; PMID 17383428
- MMP9 (matrix metallopeptidase 9): ExTRI2 (2 up, 0 down); PMID 20460358, 23413425
- NR0B1 (nuclear receptor subfamily 0 group B member 1): ExTRI2; PMID 12151099
- AKT1 (AKT serine/threonine kinase 1): ExTRI2 (3 up, 0 down); PMID 27415427, 33092075, 31714683
- CYP11A1 (cytochrome P450 family 11 subfamily A member 1): ExTRI2; PMID 22734036
- VEGFA (vascular endothelial growth factor A): ExTRI2 (3 up, 1 down); PMID 18708619, 23413425
- ICAM1 (intercellular adhesion molecule 1): ExTRI2; PMID 23413425
- JUN (Jun proto-oncogene, AP-1 transcription factor subunit): ExTRI2 (2 up, 0 down); PMID 17383428, 35802167
- CASP3 (caspase 3): ExTRI2; PMID 32181932
- CXCL13 (C-X-C motif chemokine ligand 13): ExTRI2; PMID 32434880
- RUNX2 (RUNX family transcription factor 2): ExTRI2 (6 up, 0 down); PMID 18653765, 16079911, 24073831
- RNF111 (ring finger protein 111): ExTRI2; PMID 23212909
- MUC5AC (mucin 5AC, oligomeric mucus/gel-forming): ExTRI2; PMID 26222912
- TWIST1 (twist family bHLH transcription factor 1): ExTRI2; PMID 29193729
- MLIP (muscular LMNA interacting protein): ExTRI2; PMID 25179730
- CDH2 (cadherin 2): ExTRI2; PMID 37945432
- ACTA2 (actin alpha 2, smooth muscle): ExTRI2; PMID 31927599
- EGFR (epidermal growth factor receptor): ExTRI2 (4 up, 0 down); PMID 37015904, 29321665
- IGFBP5 (insulin like growth factor binding protein 5): ExTRI2 (2 up, 0 down); PMID 23341242, 16927043
- LGALS4 (galectin 4): ExTRI2; PMID 12883635
- BGLAP (bone gamma-carboxyglutamate protein): ExTRI2; PMID 16927043
- FN1 (fibronectin 1): ExTRI2 (5 up, 0 down); PMID 31927599, 34941452, 31185973, 29193729
- AR (androgen receptor): ExTRI2 (5 up, 1 down); PMID 11001931, 10654935, 23801747, 19815066, 19164447, 16927043
- MMP2 (matrix metallopeptidase 2): ExTRI2 (2 up, 0 down); PMID 37945432, 23413425
- ADAM17 (ADAM metallopeptidase domain 17): ExTRI2; PMID 16619241, 28349819
- PARP14 (poly(ADP-ribose) polymerase family member 14): ExTRI2; PMID 37708708
- KCNH2 (potassium voltage-gated channel subfamily H member 2): ExTRI2; PMID 18680509
- RELA (RELA proto-oncogene, NF-kB subunit): ExTRI2, TRRUST; PMID 18752053
- SPP1 (secreted phosphoprotein 1): ExTRI2; PMID 25662359
- BCAR1 (BCAR1 scaffold protein, Cas family member): ExTRI2; PMID 17420295
- ACTG2 (actin gamma 2, smooth muscle): ExTRI2; PMID 29193729
- CTNNB1 (catenin beta 1): ExTRI2 (9 up, 1 down); PMID 21104993, 31927599, 23201222, 20460358, 37065787, 16927043, 26759260, 34589431 and 1 more
- AHR (aryl hydrocarbon receptor): ExTRI2; PMID 19015043
- CDA (cytidine deaminase): ExTRI2; PMID 32434880
- CXCL12 (C-X-C motif chemokine ligand 12): ExTRI2; PMID 32434880
- NPY (neuropeptide Y): ExTRI2 (6 up, 0 down); PMID 37834391
- TGIF1 (TGFB induced factor homeobox 1): ExTRI2; PMID 29330921
- TAGLN (transgelin): ExTRI2; PMID 18586895
- MYC (MYC proto-oncogene, bHLH transcription factor): ExTRI2; PMID 27446400, 37065787
- NR1H2 (nuclear receptor subfamily 1 group H member 2): ExTRI2; PMID 25332231
- MMP7 (matrix metallopeptidase 7): ExTRI2; PMID 29193729
- WNT5A (Wnt family member 5A): ExTRI2 (3 up, 0 down); PMID 23201222, 23383046
- CDKN1B (cyclin dependent kinase inhibitor 1B): ExTRI2, TRRUST (2 up, 0 down); PMID 21377781, 25179730

Repressed targets (44):
- BAX (BCL2 associated X, apoptosis regulator): ExTRI2 (2 up, 4 down); PMID 18615633, 32181932, 31963815, 29800735, 24084691
- BCL2 (BCL2 apoptosis regulator): ExTRI2 (2 up, 3 down); PMID 31963815, 32181932, 24084691, 29800735
- CCL5 (C-C motif chemokine ligand 5): ExTRI2 (0 up, 2 down); PMID 25767273, 31866461
- CCND1 (cyclin D1): ExTRI2, TRRUST (4 up, 5 down); PMID 21377781, 18378678, 19018287, 24736599, 12466281, 22391566
- CDH1 (cadherin 1): ExTRI2 (2 up, 8 down); PMID 17383428, 20460358, 20801642, 29193729, 20428824, 37945432
- CEBPB (CCAAT enhancer binding protein beta): ExTRI2; PMID 32028069
- COL11A2 (collagen type XI alpha 2 chain): ExTRI2; PMID 33092075
- CTSD (cathepsin D): ExTRI2; PMID 20734429
- CTTN (cortactin): ExTRI2 (0 up, 2 down); PMID 24084691
- CX3CL1 (C-X3-C motif chemokine ligand 1): ExTRI2; PMID 25767273
- CX3CR1 (C-X3-C motif chemokine receptor 1): ExTRI2; PMID 25767273
- E4F1 (E4F transcription factor 1): ExTRI2 (0 up, 2 down); PMID 16652157
- ELK1 (ETS transcription factor ELK1): ExTRI2; PMID 14729955
- ERBIN (erbb2 interacting protein): ExTRI2 (1 up, 2 down); PMID 26025865
- EREG (epiregulin): ExTRI2; PMID 20734429
- ESR1 (estrogen receptor 1): ExTRI2 (0 up, 2 down); PMID 20734429
- F3 (coagulation factor III, tissue factor): ExTRI2 (0 up, 2 down); PMID 31467128
- FOXK1 (forkhead box K1): ExTRI2; PMID 20013826
- FOXO1 (forkhead box O1): ExTRI2 (0 up, 5 down); PMID 35802167, 23201222, 15692560
- FOXO4 (forkhead box O4): ExTRI2 (0 up, 2 down); PMID 20013826
- GATA4 (GATA binding protein 4): ExTRI2; PMID 14729955
- HAND1 (heart and neural crest derivatives expressed 1): ExTRI2, GOA; PMID 15509787
- HAS2 (hyaluronan synthase 2): ExTRI2; PMID 32028069
- ID2 (inhibitor of DNA binding 2): ExTRI2 (0 up, 2 down); PMID 19417068
- ID3 (inhibitor of DNA binding 3): ExTRI2; PMID 22882857
- INS (insulin): ExTRI2 (0 up, 3 down); PMID 35802167
- LMNA (lamin A/C): ExTRI2; PMID 33092075
- MAFA (MAF bZIP transcription factor A): ExTRI2; PMID 35802167
- MAPK1 (mitogen-activated protein kinase 1): ExTRI2 (2 up, 1 down); PMID 31714683, 14729955
- MKI67 (marker of proliferation Ki-67): ExTRI2; PMID 24736599
- MMP13 (matrix metallopeptidase 13): ExTRI2 (0 up, 3 down); PMID 25125695
- MYOCD (myocardin): ExTRI2 (1 up, 1 down); PMID 18586895, 19265191
- NPPB (natriuretic peptide B): ExTRI2; PMID 22851699
- NR4A1 (nuclear receptor subfamily 4 group A member 1): ExTRI2 (0 up, 2 down); PMID 22049082
- PDX1 (pancreatic and duodenal homeobox 1): ExTRI2 (0 up, 2 down); PMID 35802167
- PTGS2 (prostaglandin-endoperoxide synthase 2): ExTRI2 (1 up, 2 down); PMID 32028069, 17383428, 18708619
- RCAN1 (regulator of calcineurin 1): ExTRI2; PMID 22851699
- S1PR1 (sphingosine-1-phosphate receptor 1): ExTRI2; PMID 20592280
- SLC10A1 (solute carrier family 10 member 1): ExTRI2; PMID 31963815
- SRF (serum response factor): ExTRI2 (0 up, 2 down); PMID 15610731, 19265191
- TBX3 (T-box transcription factor 3): ExTRI2; PMID 27452873
- TCF3 (transcription factor 3): GOA; PMID 15509787
- TGFB1 (transforming growth factor beta 1): ExTRI2 (0 up, 7 down); PMID 28223370, 31963815
- TNC (tenascin C): ExTRI2 (1 up, 2 down); PMID 29330921, 24260575

Targets with no sign in the literature, given a positive sign by the database's default rules (18):
- ABCG1 (ATP binding cassette subfamily G member 1): ExTRI2; PMID 25332231
- APP (amyloid beta precursor protein): ExTRI2; PMID 18534756
- CCN4 (cellular communication network factor 4): ExTRI2; PMID 27446400
- CYP1A1 (cytochrome P450 family 1 subfamily A member 1): ExTRI2; PMID 19015043
- CYP2E1 (cytochrome P450 family 2 subfamily E member 1): ExTRI2; PMID 8858968
- CYP4F3 (cytochrome P450 family 4 subfamily F member 3): ExTRI2; PMID 19015043
- EGF (epidermal growth factor): ExTRI2; PMID 37015904
- ENO3 (enolase 3): ExTRI2; PMID 22049082
- IL2 (interleukin 2): ExTRI2; PMID 22851699
- IRF3 (interferon regulatory factor 3): ExTRI2; PMID 38203523
- KLK2 (kallikrein related peptidase 2): ExTRI2; PMID 12124798
- KLK3 (kallikrein related peptidase 3): ExTRI2; PMID 12124798
- MAP2K1 (mitogen-activated protein kinase kinase 1): ExTRI2; PMID 25917075
- NFKB1 (nuclear factor kappa B subunit 1): TRRUST; PMID 18752053
- PPARA (peroxisome proliferator activated receptor alpha): ExTRI2; PMID 15194148
- RXRA (retinoid X receptor alpha): ExTRI2; PMID 15194148
- TTN (titin): ExTRI2; PMID 12432079, 16465475
- WT1 (WT1 transcription factor): ExTRI2; PMID 12151099

Regulator: FHL2 (four and a half LIM domains 2)
